Organism: Homo sapiens

Subunits:
Amiloride-sensitive sodium channel subunit alpha (SCNN1A, UniProt P37088). Sodium permeable non-voltage-sensitive ion channel inhibited by the diuretic amiloride. Mediates the electrodiffusion of the luminal sodium (and water, which follows osmotically) through the apical membrane of epithelial cells. Controls the reabsorption of sodium in kidney, colon, lung and sweat glands. Also plays a role in taste perception
Amiloride-sensitive sodium channel subunit beta (SCNN1B, UniProt P51168). Sodium permeable non-voltage-sensitive ion channel inhibited by the diuretic amiloride. Mediates the electrodiffusion of the luminal sodium (and water, which follows osmotically) through the apical membrane of epithelial cells. Controls the reabsorption of sodium in kidney, colon, lung and sweat glands. Also plays a role in taste perception
Amiloride-sensitive sodium channel subunit delta (SCNN1D, UniProt P51172). Sodium permeable non-voltage-sensitive ion channel inhibited by the diuretic amiloride. Mediates the electrodiffusion of the luminal sodium (and water, which follows osmotically) through the apical membrane of epithelial cells. Controls the reabsorption of sodium in kidney, colon, lung and sweat glands. Also plays a role in taste perception
Amiloride-sensitive sodium channel subunit gamma (SCNN1G, UniProt P51170). Sodium permeable non-voltage-sensitive ion channel inhibited by the diuretic amiloride. Mediates the electrodiffusion of the luminal sodium (and water, which follows osmotically) through the apical membrane of epithelial cells. Controls the reabsorption of sodium in kidney, colon, lung and sweat glands. Also plays a role in taste perception

Transport:
Sodium: Extracellular Space => Cytosol; transporter in Cell Membrane

Enzyme or complex: Epithelial Sodium Channel